MEK5/ERK5 Pathway: The first fifteen years
MEK5/ERK5 Pathway: The first fifteen years. Barbara A. Drew, et al. Biochim Biophys Acta. ;1825(1):37-48. PMC3954580, F4

Pathway for MEK5/ERK5- mediated cell survival: When cell stress occurs, a nonphosphorylated form of Bad translocates to the mitochondria to induce cytochrome c release and a nonphosphorylated Foxo3a translocates to the nucleus to induces transcription of FasL receptor. Both processes initiate apoptosis. Activated ERK5 phosphorylates Bad and Foxo3a either directly or through a PKB dependent mechanism. Phosphorylation sequesters Bad and Foxo3a in the cytoplasm thereby blocking their apoptotic effects. In neurons, ERK5 also mediates cell survival in response to growth factors by activation of the transcriptional factors CREB and MEF2 ().

Possible Homo sapiens genes, matched automatically to the figure's text: MAP3K3, MAP3K2, CASP1, CASP2, CASP4, CASP5, CASP6, CASP8, CASP9, CASP10, CASP12, CASP14, CASP3, CASP7, BAD, FOXO3, AKT1, AKT2, AKT3, CREB1, CREB3, CREB5, CREB3L1, CREB3L2, CREB3L3, CREB3L4, CREM, ATF1, ATF2, MEF2C
